# fucoidan degradation locus of Rhodopirellula sp. SWK7 (PUL0772)

Experimentally studied polysaccharide utilization locus (dbCAN-PUL).
Substrate: fucoidan
Direction: degradation
Organism: Rhodopirellula sp. SWK7
Genome: CAWLDL010000001.1, 7739220-7751801
Loci: 
Evidence: RNA-seq, differential gene expression, HPAEC-PAD, SDS-PAGE, para-hydroxybenzoic acid (PAHBAH) assay, reducing-sugar assay, Carbohydrate Polyacrylamide Gel Electrophoresis (C-PAGE), enzyme activity assay 
PMID: 39738071
CAZyme families: GH29
Paper: Mechanisms of recalcitrant fucoidan breakdown in marine Planctomycetota. 39738071, Nat Commun. 2024 Dec 30;15(1):10906. doi: 10.1038/s41467-024-55268-w.

Marine brown algae produce the highly recalcitrant polysaccharide fucoidan, contributing to long-term oceanic carbon storage and climate regulation. Fucoidan is degraded by specialized heterotrophic bacteria, which promote ecosystem function and global carbon turnover using largely uncharacterized mechanisms. Here, we isolate and study two Planctomycetota strains from the microbiome associated with the alga Fucus spiralis, which grow efficiently on chemically diverse fucoidans. One of the strains appears to internalize the polymer, while the other strain degrades it extracellularly. Multi-omic approaches show that fucoidan breakdown is mediated by the expression of divergent polysaccharide utilization loci, and endo-fucanases of family GH168 are strongly upregulated during fucoidan digestion. Enzymatic assays and structural biology studies reveal how GH168 endo-fucanases degrade various fucoidan cores from brown algae, assisted by auxiliary hydrolytic enzymes. Overall, our results provide insights into fucoidan processing mechanisms in macroalgal-associated bacteria.

Genes in order:

CAWLDL010000001_1, 1-1797 (-): CAZyme, GH29
CAWLDL010000001_2, 1894-3186 (-)
CAWLDL010000001_3, 3415-3564 (+)
CAWLDL010000001_4, 3673-5154 (-)
CAWLDL010000001_5, 5151-5909 (-)
CAWLDL010000001_6, 6001-7812 (-)
CAWLDL010000001_7, 7920-9365 (-): transporter, TC 2.A.1.7.1
CAWLDL010000001_8, 9693-10877 (+): transcription factor, HTH_AraC,HTH_AraC,DBD-SUPERFAMILY + 0035607,DBD-SUPERFAMILY + 0035607
CAWLDL010000001_9, 11068-12582 (+)